MNXR157971: GTP 7 8-8 9-dihydrolase

Reaction: 2 5-Diamino-6-5'-triphosphoryl-3' 4'-trihydroxy-2'-oxopentyl- amino-4-oxopyrimidine = triaminopyrimidine triphosphate
Not balanced or not checked.
Compounds:
- 2 5-Diamino-6-5'-triphosphoryl-3' 4'-trihydroxy-2'-oxopentyl- amino-4-oxopyrimidine (MNXM1092790; biggM:dattoo)
- triaminopyrimidine triphosphate (named as in the source reaction)

The same reaction in each source database:
- BiGG GTPHDR (GTP 7 8-8 9-dihydrolase): 2 5-Diamino-6-5'-triphosphoryl-3' 4'-trihydroxy-2'-oxopentyl- amino-4-oxopyrimidine = Triaminopyrimidine triphosphate
